Organism: Homo sapiens

Components:
ATG13 (Autophagy-related protein 13, UniProt O75143), 1 copy
ULK1 (Serine/threonine-protein kinase ULK1, UniProt O75385), 1 copy
RB1CC1 (RB1-inducible coiled-coil protein 1, UniProt Q8TDY2), 2 copies
ATG101 (Autophagy-related protein 101, UniProt Q9BSB4)

EC: 2.7.11.1
Reactome: R-HSA-5672130, R-HSA-5666059, R-HSA-5673754, R-HSA-5675836, R-HSA-5675839, R-HSA-8948050
PDB structures: 8srm, 8soi, 5C50
EMDB maps: EMD-40735, EMD-40658
Evidence: physical interaction evidence used in manual assertion (ECO:0000353); intact:EBI-11658041
References: PMID 21795849, PMID 21258367, PMID 23043107, PMID 19597335, PMID 20056399, PMID 19211835

Complex: ULK1-ATG13-RB1CC1-ATG101 autophagy initiation complex
Complex Portal accession: CPX-373
Also called: ULK1-ATG13-FIB200-ATG101 complex; ULK1 complex

Serine/threonine-protein kinase complex required for pre-autophagosomal structure assembly in response to starvation. Ultimately facilitates sequestration of cytoplasmic proteins and organelles for bulk degradation via autophagy and mitophagy, respectively. Under glucose starvation conditions activated through phosphorylation of ULK1 on Ser-317 by AMPK complex. Under amino acid starvation conditions ULK1 and ATG13 are phosphorylated by mTORC1. Activated ULK1 represses mTORC1 kinase activity via phosphorylation of RPTOR (Q8N122, subunit of mTORC1 complex) and phosphorylates ATG13, RB1CC1 and itself. Under nutrient-rich conditions inhibited through phosphorylation of ATG13 and ULK1 on Ser-683 and Ser-758 by RPTOR and AMPK complex, leading to cell proliferation and cell mass increase.

Properties: RB1CC1 forms a C-shaped dimer with its 2 arms two arms of consisting of 120 Å-long bundles formed by three twisted helixes . The two arms are connected by an 80 Å-long dimerization domain bent at nearly 90 degrees to the arms, resulting in the C-shape. A closed conformation of ULK1 C-terminus is critical for autophagy and lipidation especially under starvation conditions. ULK1 Lys-46 critical for kinase activity and lipidation.

Gene Ontology: positive regulation of autophagy (GO:0010508); pre-autophagosomal structure (GO:0000407); ATG1/ULK1 kinase complex (GO:1990316); ATP binding (GO:0005524); negative regulation of cell proliferation (GO:0008285); autophagosome assembly (GO:0000045); protein serine/threonine kinase activity (GO:0004674); regulation of protein lipidation (GO:1903059)